Subunit: HRAS
Organism: Homo sapiens

Complexes listed under this subunit:
1. HRAS, PIK3CG [PDB; PDB:1he8]
2. HRAS x2, PPIA x2 [PDB; PDB:8tbg]
3. HRAS x2, PLCE1 x2 [PDB; PDB:2c5l]
4. HRAS x4, GRB14 x4 [PDB; PDB:4k81]
5. HRAS x6, RASGRP4 x6 [PDB; PDB:6axg]
6. HRAS, RASA1 [PDB; PDB:8bos, PDB:1wq1]
7. HRAS, MAPKAP1 [PDB; PDB:7vv8, PDB:7vv9, PDB:7vvg]
8. AURKA-HRAS-RAF1 complex: AURKA, HRAS, RAF1 [CORUM; PMID 28177880]
9. DGKZ-RASGRP1-HRAS complex: RASGRP1, HRAS, DGKZ [CORUM; PMID 11257115]
10. ABL2-HRAS-RIN1 complex: HRAS, ABL2, RIN1 [CORUM, Compleat; PMID 15886098]
11. RAF1-RAS complex, EGF induced: NRAS, HRAS, KRAS, RAF1 [Compleat; PMID 16364920]
12. HRAS x3 [PDB; PDB:8cnj, PDB:6e6p, PDB:3lo5, PDB:7jii, PDB:7jih, PDB:7l0g, PDB:1iaq, PDB:7l0f]
13. RAF1-RAS complex, EGF induced: HRAS, RAF1 [CORUM, PDB; PMID 16364920; PDB:4g0n, PDB:4g3x, PDB:6ntd, PDB:6ntc, PDB:7jhp, PDB:3kud]
14. GTPase HRAS - Son of sevenless homolog 1 complex: HRAS x2, SOS1 [ComplexPortal, PDB; PMID 9690470, 25695162, 15507210, 14755292, 24550516, 12628188; PDB:8be7, PDB:5wfq, PDB:6bvi, PDB:8be8, PDB:6d5g, PDB:4urw, PDB:4uru, PDB:1nvx]